# DNA fragmentation factor subunit beta (DFFB, UniProt O76075)

Organism: Homo sapiens
EC: 3.-.-.-

## Regulation
ICAD, CAD Complex activates (+) DNA fragmentation factor subunit beta

## Function
Nuclease that induces DNA fragmentation and chromatin condensation during apoptosis. Degrades naked DNA and induces apoptotic morphology.